Target: TRARG1
Organism: Homo sapiens
Identifier: Q8IXB3
Protein name: Trafficking regulator of GLUT4 1

Regulation collected from pathway and interaction resources:
PPARG (Peroxisome proliferator-activated receptor gamma) induces transcription of TRARG1 [ExTRI, GEREDB, NTNU.Curated; PMID 17689857, 20204174]
Binding partners, no direction known: SGPL1 [HINT, HuRI; PMID 33961781]

Intercellular roles and location: intracellular, peripheral, plasma membrane, transmembrane